EC 3.1.3.79: mannosylfructose-phosphate phosphatase (BRENDA)
MetaCyc pathways: mannosylfructose biosynthesis

Torres, L.L.; Salerno, G.L. A metabolic pathway leading to mannosylfructose biosynthesis in Agrobacterium tumefaciens uncovers a family of mannosyltransferases (2007), Proc. Natl. Acad. Sci. USA, 104, 14318-14323.
Organisms: Agrobacterium tumefaciens, Agrobacterium tumefaciens C58 / ATCC 33970
Protein: mfppA (A9CK30) [Agrobacterium tumefaciens, Agrobacterium tumefaciens C58 / ATCC 33970]
Substrates and products: beta-D-fructofuranosyl-alpha-D-mannopyranoside 6F-phosphate + H2O -> beta-D-fructofuranosyl-alpha-D-mannopyranoside + phosphate [Agrobacterium tumefaciens, Agrobacterium tumefaciens C58 / ATCC 33970]
Names used: MFPP [Agrobacterium tumefaciens]